MATSUI_4FC_UP
Arabidopsis thaliana, PlantGSEA

Singificance_Up&>4.0FC (S 02 PubmedID:15668208)

Collection: Literature

Genes (88):
AGP12, AGP15, AILP1, AKR2, AMT1;1, AT1G07920, AT1G11860, AT1G15930, AT1G25275, AT1G26880, AT1G34030, AT1G58684, AT1G79010, AT2G10940, AT2G25210, AT2G25450, AT2G25510, AT2G41840, AT2G43780, AT3G06700, AT3G07230, AT3G24830, AT3G53730, AT3G54210, AT4G14320,
AT4G31030, AT4G38840, AT5G02450, AT5G24165, AT5G24490, AT5G35160, AT5G47700, AT5G51970, AT5G64400, AT5G65220, AT5G66052, ATARCA, BASS2, CAT3, CP12-1, CPN60A, CSD2, CWLP, CYTC-1, DET3, DiT1, DWF1, emb2184, EMB2296, FNR2,
GAPC2, GRP23, GSTF9, HSC70-1, KIN2, LHCA1, LHCA2, LHCA3, LHCB4.2, LP1, LQY1, MAC3B, MLP423, MT3, NEET, PFN2, PIP3, PLAT1, POM1, PSAK, PSAN, PSAO, PSBO1, PSBO2, PSBQ-2,
PSBQA, RP1, RPL23AA, RPS5A, RS27A, SDH7, THI1, TIP2, TPI, TRX-M4, TUB5, VAMP721, XTH9
